A pathway in Homo sapiens.

Interactions (the order is not curated; it follows the arrows of the diagram):
1. [Cholesterol biosynthesis] -- Cholesterol
2. Cholesterol is converted to Pregnenolone (catalysed by CYP11A1, P450scc (CYP11A1):STAR complex; linked disease: Cholesterol side-chain cleavage deficiency, Lipoid adrenal hyperplasia; Rhea 35740; PMID 21636783)
3. Pregnenolone is converted to 17-hydroxypregnenolone (catalysed by P450c17 (CYP17A1); Rhea 50237)
4. Pregnenolone is converted to Progesterone (catalysed by HSD3B1:3B-OH-delta- Steroid Dh complex, 3-beta-HSD (HSD3B2); linked disease: 3-beta-HSD type II deficiency; Rhea 24077; PMID 25322271)
5. 17-hydroxypregnenolone is converted to DHEA (catalysed by Cytochrome b5 (CYB5A):P450c17 (CYP17A1) complex; Rhea 50245)
6. 17-hydroxypregnenolone -- [Androgen synthesis and metabolism]
7. 17-hydroxypregnenolone is converted to 17-hydroxyprogesterone (catalysed by (HSD3B1, HSD3B2), 3-beta- HSD (HSD3B2); linked disease: 3-beta-HSD type II deficiency; Rhea 24077)
8. DHEA is converted to Androstenedione (catalysed by 3-beta-HSD (HSD3B2); linked disease: 3-beta-HSD type II deficiency)
9. Androstenedione is converted to Testosterone (catalysed by 17-beta-HSD3 (HSD17B3); linked disease: 17-beta-HSD deficiency; Rhea 14983; PMID 16216911)
10. Testosterone is converted to Dihydrotestosterone (catalysed by steroid 5 alpha-reductase 2 (SRD5A2); linked disease: 5-alpha-reductase type II deficiency; Rhea 54385; PMID 10898110)
11. Testosterone is converted to Oestradiol (catalysed by P450Aro (CYP19A1); linked disease: Aromatase deficiency; Rhea 38192; PMID 19129847)
12. Oestradiol leads to Estrogen resistance (dashed line)
13. 17-hydroxyprogesterone is converted to 17-hydroxypregnenolone (catalysed by (HSD3B1, HSD3B2))
14. 17-hydroxyprogesterone -- [Androgen synthesis and metabolism]
15. 17-hydroxyprogesterone is converted to Androstenedione (catalysed by P450c17 (CYP17A1); dashed line; Rhea 14754)
16. 17-hydroxyprogesterone is converted to 11-Deoxycortisol (catalysed by P450c21 (CYP21A2))
17. 11-Deoxycortisol is converted to Cortisol (catalysed by P450c11 (CYP11B1), CYP11B2; linked disease: 11-beta-hydroxylase type I deficiency; Rhea 15630; PMID 13211659)
18. Cortisol is converted to Cortisone + Apparent mineralocorticoid excess (catalysed by 11beta-HSD2 (HSD11B2); Rhea 53117; PMID 12788846)
19. Cortisol leads to 11b,17a 21-Trihydroxy-5b Pregnane 3,20-dione (catalysed by Cortisone beta-reductase; dashed line)
20. Cortisone + NADPH is converted to Cortisol (catalysed by 11beta-HSD1 (HSD11B1); linked disease: Cortisone reductase deficiency; Rhea 11390; Reference study in mice [PMID:9405715]; PMID 9405715)
21. Cortisone is converted to 17a,21-Dihydroxy-5b-17a,21-Dihydroxy -5b-Pregnane-3,11,20-trione (catalysed by Cortisone beta-reductase)
22. 17a,21-Dihydroxy-5b-17a,21-Dihydroxy -5b-Pregnane-3,11,20-trione is converted to Urocortisone (catalysed by 3a-Hydroxy- steroid Dh)
23. Urocortisone is converted to Cortolone (catalysed by (R)20-hydroxy- steroid Dh)
24. Urocortisone leads to Glucuronides (dashed line)
25. Cortolone leads to Glucuronides (dashed line)
26. 11b,17a 21-Trihydroxy-5b Pregnane 3,20-dione is converted to Urocortisol (catalysed by 3a-Hydroxy- steroid Dh)
27. Urocortisol is converted to Cortisol (catalysed by (R)20-hydroxy- steroid Dh)
28. Urocortisol leads to Glucuronides (dashed line)
29. Cortisol leads to Glucuronides (dashed line)
30. Progesterone is converted to 17-hydroxyprogesterone (catalysed by P450c17 (CYP17A1); Rhea 46309)
31. Progesterone leads to Progesterone resistance (dashed line)
32. Progesterone -- [Steroid hormone signaling]
33. Progesterone is converted to (11)-Deoxycorticosterone (catalysed by P450c21 (CYP21A2))
34. Progesterone leads to 5b-Pregnane-3,20-dione (catalysed by 3-Oxo-5b- Steroid Dh; dashed line)
35. (11)-Deoxycorticosterone is converted to Corticosterone (catalysed by P450c11 (CYP11B1), CYP11B2; linked disease: 11-beta-hydroxylase type I deficiency; Rhea 15630; PMID 13211659)
36. Corticosterone is converted to 18-hydroxycorticosterone (catalysed by Corticosterone 18-Monooxy, Corticosterone methyl oxidase (CYP11B2); linked disease: Corticosterone methyl oxidase deficiency; Rhea 11873; PMID 1594605)
37. 18-hydroxycorticosterone is converted to Aldosterone (catalysed by Corticosterone methyl oxidase (CYP11B2); linked disease: Corticosterone methyl oxidase deficiency; Rhea 50794; PMID 1594605)
38. Aldosterone is converted to 11b, 21-Dihydroxy-3,20- 5b-Pregnan-18-al (catalysed by 3-Oxo-5b- Steroid Dh)
39. 11b, 21-Dihydroxy-3,20- 5b-Pregnan-18-al is converted to 3a,11b,21-Trihydroxy-20- Oxo-5b-Pregnan-18-al (catalysed by 3a-Hydroxy- steroid Dh)
40. 3a,11b,21-Trihydroxy-20- Oxo-5b-Pregnan-18-al leads to Glucuronides (dashed line)
41. 5b-Pregnane-3,20-dione is converted to 3a-OH-5b-Pregnane-20-one (catalysed by 3a-Hydroxy- steroid Dh)
42. 3a-OH-5b-Pregnane-20-one is converted to Pregnanediol (catalysed by 20b-Hydroxy- steroid Dh)
43. Pregnanediol leads to Glucuronides (dashed line)
44. POR stimulates P450c17 (CYP17A1)
45. P450c17 (CYP17A1) leads to 17-Alpha-hydroxylase / 17-lyase deficiency (dashed line)
46. P450scc (CYP11A1) leads to Cholesterol side-chain cleavage deficiency (dashed line)
47. STAR leads to Lipoid adrenal hyperplasia (dashed line)
48. POR leads to P450 oxidoreductase deficiency (dashed line)
49. POR stimulates P450c21 (CYP21A2)
50. P450c21 (CYP21A2) leads to 21-Hydroxylase deficiency (dashed line)
51. NADP+ is converted to NADPH (catalysed by H6PD)
52. H6PD stimulates 11beta-HSD1 (HSD11B1)

Genes and proteins (17): CYP11B2, CYP11A1, CYP21A2, HSD11B1, HSD3B2, STAR, HSD11B2, POR, HSD17B3, H6PD, CYB5A, CYP17A1, SRD5A2, CYP19A1, CYP11B1, HSD3B1, 3-Oxo-5b- Steroid Dh

Metabolites: Dihydrotestosterone (CHEBI:16330), Testosterone (CHEBI:17347), Oestradiol (CHEBI:16469), Cholesterol (CHEBI:16113), 17-hydroxyprogesterone (CHEBI:17252), Cortisone (CHEBI:16962), Progesterone (CHEBI:17026), Corticosterone (CHEBI:16827), 11-Deoxycortisol (CHEBI:28324), DHEA (CHEBI:28689), Cortisol (Wikidata Q190875), Androstenedione (CHEBI:16422), (11)-Deoxycorticosterone (CHEBI:16973), 18-hydroxycorticosterone (CHEBI:16485), Aldosterone (CHEBI:27584), 17-hydroxypregnenolone (CHEBI:28750), Pregnenolone (CHEBI:16581), NADP+ (CHEBI:58349), NADPH (CHEBI:57783), 11b, 21-Dihydroxy-3,20- 5b-Pregnan-18-al (PubChem-compound 44263338), 3a,11b,21-Trihydroxy-20- Oxo-5b-Pregnan-18-al (PubChem-compound 44263346), 3a-OH-5b-Pregnane-20-one (PubChem-compound 24779614), 5b-Pregnane-3,20-dione (PubChem-compound 92745), Pregnanediol (CAS 80-92-2), Glucuronides (CHEBI:26763), 17a,21-Dihydroxy-5b-17a,21-Dihydroxy -5b-Pregnane-3,11,20-trione (PubChem-compound 65554), Urocortisone (PubChem-compound 5754), Cortolone (CAS 516-42-7), Urocortisol (PubChem-compound 5864), 11b,17a 21-Trihydroxy-5b Pregnane 3,20-dione (CAS 1482-50-4)

Pathway name: Classical pathway of steroidogenesis with glucocorticoid and mineralocorticoid metabolism
Organism: Homo sapiens. WikiPathways WP4523.
Classified as: disease pathway; C21-steroid hormone biosynthetic pathway; steroid biosynthetic pathway; apparent mineralocorticoid excess syndrome pathway; lipoid congenital adrenal hyperplasia pathway; apparent mineralocorticoid excess syndrome; congenital adrenal hyperplasia pathway; C19-steroid hormone biosynthetic pathway; congenital adrenal hyperplasia; glucocorticoid biosynthetic pathway; obsolete apparent mineralocorticoid excess; classic metabolic pathway; congenital adrenal insufficiency; pseudohermaphroditism; cortisone reductase deficiency

In the biosynthesis of steroid hormones, cholesterol is transformed into mineralocorticoids, glucocorticoids and sex hormones via a series of hydroxylation, oxidation and reduction steps. To better understand the molecular level of sexual organ maturation in humans, the classical pathway and the alternative pathway of this process are produced. The pathways produce the main steroid hormones in humans, namely progestogen, corticosteroids, androgens and estrogens. 
The classical pathway produces androgen, a synthetic steroid hormone that regulates sexual development and maintenance of male sex organs by binding to androgen receptors. Next to the classical pathway of androgen synthesis, alternative pathways are known, such as WP4524.

For more information and details about androgens and the diseases linked with this molecular pathway, see Chapter 37 of the book of Blau (ISBN 3642403360 (978-3642403361)).

This pathway also includes information on glucocorticoid and mineralocorticoid metabolism (previously captured in WP273; overlapping content is indicated with double borders for individual nodes; information previously missing is added with dashed borders).

Mineralocorticoid (M) and glucocorticoid (G) receptors regulate transcription; either through 11-beta-hydroxysteroid dehydrogenase influencing aldosterone specificity on epithelial M-receptors or by modulation of AP-1- and NF-kappa-B-induced transcription through G-receptors. Specifically for the first case, aldosterone resistance in an autosomal form (a.k.a. pseudohypoaldosteronism) is linked to loss-of-function in epithelial Na-channel subunits (doi:10.1146/annurev.med.48.1.231).

Linked pathways: Cholesterol biosynthesis; Androgen synthesis and metabolism; Steroid hormone signaling
Diagram labels: Progesterone degradation; Glucocorticoids
Notes on components:
- P450scc (CYP11A1): also known as CYP11A1
- 11beta-HSD1 (HSD11B1): Reference study in mice [PMID:9405715]
- H6PD: This enzyme produces NADPH which is neccessary for 11beta-HSD1 to convert cortisone into cortisol.
- Corticosterone 18-Monooxy: EC number: 1.14.15.5
- 20b-Hydroxy- steroid Dh: 1.1.1.53, similiar SP:2BHD STREX
- 17a,21-Dihydroxy-5b-17a,21-Dihydroxy -5b-Pregnane-3,11,20-trione: aka 4,5beta-Dihydrocortisone
- (R)20-hydroxy- steroid Dh: 1.1.1.53, similiar SP:2BHD STREX
- Urocortisol: AKA Tetrahydrocortisol
- 11b,17a 21-Trihydroxy-5b Pregnane 3,20-dione: AKA 11-BETA,17-ALPHA,21-TRIHYDROXY-5-BETA-PREGNANE-3,20-DIONE
Literature for components:
- P450c21 (CYP21A2): PMID 8839934, 9046958
- 11beta-HSD1 (HSD11B1): PMID 9405715
- P450c17 (CYP17A1): PMID 9046958, 8839934
- CYP11A1: PMID 8839934, 9046958
- CYP11B2: PMID 8839934, 9046958
- Corticosterone 18-Monooxy: PMID 8839934, 9046958
References:
- Yong AB et al. (1994) Corticosterone methyl oxidase type II (CMO II) deficiency: biochemical approach to diagnosis. Clin Biochem. PMID 7697895
- Blau et al. (2014) Physician's Guide to the Diagnosis, Treatment, and Follow-Up of Inherited Metabolic Disease' ISBN 978-3-64240337-8. ISBN 9783642403361
- Palmisano BT et al. (2017) Role of Estrogens in the Regulation of Liver Lipid Metabolism. Adv Exp Med Biol. PMID 29224098
- Kotelevtsev Y et al. (1997) 11beta-hydroxysteroid dehydrogenase type 1 knockout mice show attenuated glucocorticoid-inducible responses and resist hyperglycemia on obesity or stress. Proc Natl Acad Sci U S A. PMID 9405715
- HAYANO M et al. (1954) On the mechanism of the C11 beta-hydroxylation of steroids. J Biol Chem. PMID 13211659
- Funder JW (2017) Apparent mineralocorticoid excess. J Steroid Biochem Mol Biol. PMID 26956190
- Kostyrko A et al. (1994) [The importance of DNA analysis in the diagnosis of steroid 5-alpha-reductase deficiency]. Ginekol Pol. PMID 8001864
- Parsa AA et al. (2017) Steroid 21-hydroxylase deficiency in congenital adrenal hyperplasia. J Steroid Biochem Mol Biol. PMID 27380651
- Burkhard FZ et al. (2017) P450 Oxidoreductase deficiency: Analysis of mutations and polymorphisms. J Steroid Biochem Mol Biol. PMID 27068427
- Fardella CE et al. (1996) Molecular biology of mineralocorticoid metabolism. Annu Rev Nutr. PMID 8839934
- Kaur J et al. (2016) Lipoid congenital adrenal hyperplasia due to STAR mutations in a Caucasian patient. Endocrinol Diabetes Metab Case Rep. PMID 27047663
- Strushkevich N et al. (2011) Structural basis for pregnenolone biosynthesis by the mitochondrial monooxygenase system. Proc Natl Acad Sci U S A. PMID 21636783
- Lawson AJ et al. (2011) Cortisone-reductase deficiency associated with heterozygous mutations in 11beta-hydroxysteroid dehydrogenase type 1. Proc Natl Acad Sci U S A. PMID 21325058
- Pang S et al. (2002) A novel nonstop mutation in the stop codon and a novel missense mutation in the type II 3beta-hydroxysteroid dehydrogenase (3beta-HSD) gene causing, respectively, nonclassic and classic 3beta-HSD deficiency congenital adrenal hyperplasia. J Clin Endocrinol Metab. PMID 12050213
- Kim SM et al. (2015) A case of 17 alpha-hydroxylase deficiency. Clin Exp Reprod Med. PMID 26161337
- Mindnich R et al. (2005) Androgen metabolism via 17beta-hydroxysteroid dehydrogenase type 3 in mammalian and non-mammalian vertebrates: comparison of the human and the zebrafish enzyme. J Mol Endocrinol. PMID 16216911
- Unal E et al. (2018) Aromatase Deficiency due to a Novel Mutation inCYP19A1Gene J Clin Res Pediatr Endocrinol. PMID 29553041
- Carvajal CA et al. (2003) Two homozygous mutations in the 11 beta-hydroxysteroid dehydrogenase type 2 gene in a case of apparent mineralocorticoid excess. J Clin Endocrinol Metab. PMID 12788846
- Katsumata N (2007) Cholesterol Side-Chain Cleavage Enzyme (SCC) Deficiency. Clin Pediatr Endocrinol. PMID 24790347
- Ghosh D et al. (2009) Structural basis for androgen specificity and oestrogen synthesis in human aromatase. Nature. PMID 19129847
- Patel BG et al. (2017) Progesterone resistance in endometriosis: origins, consequences and interventions. Acta Obstet Gynecol Scand. PMID 28423456
- Mendonca BB et al. (2017) 46,XY disorder of sex development (DSD) due to 17β-hydroxysteroid dehydrogenase type 3 deficiency. J Steroid Biochem Mol Biol. PMID 27163392
- Pascoe L et al. (1992) Mutations in the human CYP11B2 (aldosterone synthase) gene causing corticosterone methyloxidase II deficiency. Proc Natl Acad Sci U S A. PMID 1594605
- Funder JW (1997) Glucocorticoid and mineralocorticoid receptors: biology and clinical relevance. Annu Rev Med. PMID 9046958
- Baquedano MS et al. (2015) A novel missense mutation in the HSD3B2 gene, underlying nonsalt-wasting congenital adrenal hyperplasia. new insight into the structure-function relationships of 3β-hydroxysteroid dehidrogenase type II. J Clin Endocrinol Metab. PMID 25322271
- Makridakis NM et al. (2000) Biochemical and pharmacogenetic dissection of human steroid 5 alpha-reductase type II. Pharmacogenetics. PMID 10898110
- Kuribayashi I et al. (2005) Steroid 11-beta-hydroxylase deficiency caused by compound heterozygosity for a novel mutation, p.G314R, in one CYP11B1 allele, and a chimeric CYP11B2/CYP11B1 in the other allele. Horm Res. PMID 16024935